Schematic overview of the EPO-FGF23 signaling pathway in the erythroid lineage in the BM
The EPO-FGF23 Signaling Pathway in Erythroid Progenitor Cells: Opening a New Area of Research. Annelies J. van Vuren, et al. Front Physiol. 2019;10:304. PMC6443968, F1

Schematic overview of the EPO-FGF23 signaling pathway in the erythroid lineage in the BM. Phase 1 displays FGF23 production, the secretory process and FGFR binding; phase 2 summarizes the effects of inhibition of iFGF23 signaling.

Candidate Homo sapiens genes, from OCR of the figure and alias matching: EPO, TIMP1, EPX, FGF23, FUT3
